LINC02402 (Homo sapiens): relations recorded in Comparative Toxicogenomics Database

LINC02402 is affected by benzo[a]pyrene [PMID 30157460]; benzo[e]pyrene [PMID 30157460]; methapyrilene [PMID 30157460].